Pathway figure: G-Protein Signaling: A New Branch in an Old Pathway
Paper: G-Protein Signaling: A New Branch in an Old Pathway. Lee Bardwell. Curr Biol. ;16(19):R853-R855. PMC3017505, F1
Text mining of the figure suggests these Homo sapiens genes: PAK1, PAK2, PAK3, PAK4, PAK5, PAK6, GNAO1, GNAI1, GNAI2, GNAI3, GNAT1, GNAT2, GNAT3, GNAZ, GNAS, GNAL, GNAQ, GNA11, GNA14, GNA15, GNA12, GNA13, MAP3K1, MAP2K7, MAP2K1, MAP2K2, MAPK1, MAPK3, MAPK11, MAPK12, MAPK13, MAPK14, MAPK8, MAPK9, MAPK10, PIK3C3, PIK3CA, PIK3CB, PIK3CD, PIK3CG, PIK3R3, PIK3R4, PIK3R5, PIK3R6, PIK3R1, PIK3R2, PI3

Caption: In the ‘classic’ pathway, pheromone binding to a cognate seven-transmembrane receptor leads to the activation of the Gα subunit of a receptor-coupled heterotrimeric G-protein. Active Gα releases Gβγ, which then binds to both the Ste20 protein kinase (PAK) and the Ste5 scaffold protein. Ste5 tugs Ste11 (MEKK), the first domino in the MAP kinase cascade, to the membrane, where it is phosphorylated and thereby activated by Ste20PAK. The new work by Slessareva et al. [] provides evidence for the existence of a new branch of the pathway (surrounded by dotted frame) that modulates the efficiency of signaling through the classic branch. In the new branch, active Gα is proposed to move to the endosome, where it binds PI 3-kinase (Vps34) and to an associated protein kinase (Vps15) and stimulates the production of PI 3-phosphate at the endosome. The figure shows the PI 3-phosphate recruiting an unknown phospholipid-binding protein (represented by ?), perhaps Bem1, which reconnects to the classic pathway at an unknown point upstream of MAP kinase activation.
